Pentosan Sulfuric Polyester
Mus musculus, Comparative Toxicogenomics Database, MeSH D010426

Pentosan Sulfuric Polyester results in increased expression of mRNA:
- Abcb7, Acbd3, Ada, Adgrl4, Aebp2, Agfg1, Ak3, Ankrd28, Ap3m1, Ap4e1, Api5, Arb2a, Arhgap12, Arhgef7, Arih1, Atf2, Atp1a2, Bcl10, Bcl2l1, Brox, Brwd1, Btbd3, Bzw1, C1galt1, C21ORF91, Cabcoco1, Caprin1, Casp3, Cav2, Ccdc117, Ccng2, Cd36, Cd38, Cd48, Cert1, Clcn6, Clec1b, Cnot6l, Cpeb2, Crebrf, Crk, Ddhd1, Ddx46, Dnajb4, Dnase1l3, Dnmbp, Dock10, Dynlt3, Dyrk1a, Ecpas, Efr3a, Eid1, Elk3, Emcn, Errfi1, Etnk1, F8, Faf1, Fam169b, Fbxl3, Fbxo3, Fbxo30, Fcgr2b, Fcgr4, Fip1l1, Gdi2, Ggta1, Ghr, Gle1, Gpbp1, Gpx3, Gsn, Gspt1, Gvin1, Habp2, Hacd3, Hapln4, Hapstr1, Hbp1, Hbs1l, Herc6, Hipk3, Hoxa5, Hsf2bp, Id4, Ide, Ikbkb, Ildr2, Ints6, Irf2bp2, Irf9, Itga5, Jak3, Jam2, Kat2b, Kcnn1, Kctd12, Kdm7a, Kpna1, Krr1, Lamb2, Lancl2, Lims1, Lin7c, Lss, Maf, Man2b2, Map2k5, Mapk14, Marcks, Mbd2, Mbnl2, Mccc2, Med13, Mef2a, Mier1, Mindy1, Mob1a, Mr1, Msn, Mtmr6, Naif1, Nedd9, Nfia, Npc2, Nr1d2, Nr2c1, Nrbp2, Nt5c2, Nup54, P2rx4, Pals1, Pcf11, Pck1, Pck2, Pdcd6ip, Pik3c2a, Pja2, Pld1, Plpp1, Polr3c, Pon3, Ppp1r3g, Ppp2r2a, Pros1, Prpf4b, Prps2, Pstpip2, Ptp4a1, Purg (PMID 28973697)
- Rap1b, Rasgef1b, Rassf4, Rbbp8, Rbm14, Rbm18, Rbm5, Rdx, Rest, Rnd3, Rnf2, Rnf217, Rp2, Rsrp1, Safb, Scaf1, Scamp1, Scoc, Sel1l, Serinc1, Serpinb8, Sh3glb1, Shmt1, Sin3a, Slc19a2, Slc29a2, Slc35a3, Slc35a5, Slc38a2, Slc7a2, Slc7a4, Slc9a9, Smad3, Smap1, Smc6, Snx33, Son, Spred1, St3gal6, Stag2, Stk17b, Syncrip, Tada1, Tbl1x, Tcirg1, Tfpi, Tgfbr1, Tlk1, Tm6sf1, Tmcc1, Tmed7, Tmlhe, Tmod3, Tnfaip8, Trp53inp1, Tpp2, Trafd1, Twf1, Uba7, Usp9x, Vasp, Vps35, Vps41, Wnk4, Xaf1, Yod1, Zbtb7a, Zfand5, Zfp142, Zfp260, Zfp553, Zwint (PMID 28973697)

Pentosan Sulfuric Polyester results in decreased expression of mRNA:
- Acaa1a, Acot1, Adam1a, Aldh3a2, Arl2bp, Bicd2, Bltp1, Bpnt2, Ccdc91, Ces2b, Ces2c, Cherp, Cntrl, Copg2os2, Cpox, Ddx17, Decr1, Dync2h1, Eid1, Eny2, Fbf1, Fzd4, Gpr12, Haus2, Hsdl2, Id1, Id3, Idh3a, Igf2r, Il36b, Ints2, Kxd1, Lsm6, Luc7l2, Mfsd8, Mgll, Ncbp2, Nfib, Noct, Nop56, Notch2, Nova1, Nrip3, Nsd3, Or51e2, Phb2, Prkd1, Rgs4, Rhbg, Rian, Shroom4, Slc22a5, Slc25a45, Snai2, Tbx3, Tek, Themis, Tsc22d1, UGT2B28, ZNF799 (PMID 28973697)

Pentosan Sulfuric Polyester results in increased expression of protein:
- Sod2, Vdac1 (PMID 28973697)

Interactions in context:
- Pentosan Sulfuric Polyester inhibits the reaction [Tetradecanoylphorbol Acetate results in increased activity of JUN protein] (PMID 1730747)

Effects on cell and tissue processes:
- Pentosan Sulfuric Polyester results in decreased erythrocyte development, in Erythrocytes (PMID 28973697)
- Pentosan Sulfuric Polyester results in decreased erythrocyte differentiation, in Reticulocytes (PMID 28973697)
- Pentosan Sulfuric Polyester results in increased positive regulation of endothelial cell proliferation, in Adipose Tissue, Brown, Endothelial Cells (PMID 28973697)
- Pentosan Sulfuric Polyester results in increased positive regulation of macrophage activation, in Macrophages (PMID 28973697)
